# Modulator of FtsH protease HflC (hflC, b4175, UniProt P0ABC3)

Organism: Escherichia coli K-12 MG1655
General function: response to heat
Specific function: HflC and HflK help govern the stability of phage lambda cII protein, and thereby control the lysogenization frequency of phage lambda. HflKC inhibits the SecY-degrading activity of FtsH, possibly helping quality control of integral membrane proteins.

## Gene Ontology
Function: integral component of external side of plasma membrane; negative regulation of metalloenzyme activity; regulation of peptidase activity; response to heat